MNXR117206: cycloeucalenol lyase (cyclopropane-decyclizing)

Reaction: 4alpha,14alpha-dimethyl-5alpha-cholesta-8,24-dien-3beta-ol (MNXM10242) = 31-norcycloartenol (MNXM1370922)
Mass and charge balanced.
EC numbers: 5.5.1.-; 5.5.1.9 (cycloeucalenol cycloisomerase)

The same reaction in each source database:
- MetaCyc RXN-11876 (cycloeucalenol lyase (cyclopropane-decyclizing)): 31-norcycloartenol => 4alpha,14alpha-dimethyl-5alpha-cholesta-8,24-dien-3beta-ol
- ModelSEED rxn22207 (cycloeucalenol lyase (cyclopropane-decyclizing); RXN-11876.c): 31-norcycloartenol = 29-norlanosterol
